MNXR159783: Nitronate Monooxygenase

Reaction: nitrite (MNXM107) + FMN (MNXM1364147) + acetaldehyde (MNXM75) = FMNH2 (MNXM1107623) + ethanolamine (MNXM218) + O2 (MNXM735438)
Not balanced or not checked.
Compounds:
- nitrite (MNXM107; chebi:16301), NO2, charge -1, SMILES O=N[O-]
- FMN (MNXM1364147; chebi:17621), C17H21N4O9P, charge 0, SMILES CC1=C(C)C=C2C(=C1)N=C1C(=O)NC(=O)N=C1N2C[C@H](O)[C@H](O)[C@H](O)COP(=O)(O)O
- acetaldehyde (MNXM75; chebi:15343), C2H4O, charge 0, SMILES CC=O
- FMNH2 (MNXM1107623; chebi:57618), C17H21N4O9P, charge -2, SMILES CC1=C(C)C=C2C(=C1)NC1=C(NC(=O)NC1=O)N2C[C@H](O)[C@H](O)[C@H](O)COP(=O)([O-])[O-]
- ethanolamine (MNXM218; chebi:57603), C2H8NO, charge 1, SMILES [NH3+]CCO
- O2 (MNXM735438; chebi:15379), O2, charge 0, SMILES O=O

The same reaction in each source database:
- BiGG NMO (Nitronate Monooxygenase): Acetaldehyde + FMN C17H19N4O9P + Nitrite = Ethanolamine + Reduced FMN + O2 O2
